# BCL10
Organism: Homo sapiens

Complexes listed under this subunit:
- BCL10 homo-oligomer complex: BCL10 x8 [CORUM, PDB; PMID 15125833; PDB:6bze, PDB:8czd]